Thnsl2 (MGI:MGI:3041254)
Organism: Mus musculus
Type: Gene Ontology causal activity model

Annotated activities:
- Thnsl2 acts causally upstream of or within not L-threonine biosynthetic process [PMID 17034760]
- Thnsl2 has pyridoxal phosphate binding [PMID 17034760]